Serpina3m (MGI:MGI:98378)
GO-CAM causal activity model. Organism: Mus musculus.

Annotated activities:
- Serpina3m acts causally upstream of or within response to cytokine (occurs in bone marrow) [direct assay: PMID 15795238]
- Serpina3m acts causally upstream of or within response to peptide hormone [direct assay: PMID 15795238]